Nongenotropic Androgen signaling

Organism: Homo sapiens
Source: NCI-Nature Pathway Interaction Database ar_nongenomic_pathway

Outcomes:
- apoptosis: inhibited by: CREB1 {active, O-phospho-L-serine at 133}
- cAMP biosynthetic process: inhibited by: Gi family/GTP {active, form 1}
- cAMP biosynthetic process: positive regulators: SHBG/T-DHT
- actin cytoskeleton reorganization: positive regulators: RAC1-CDC42/GTP {active}
- regulation of S phase of mitotic cell cycle: positive regulators: T-DHT/AR/PELP1/Src/PI3K {active}
- cell proliferation: positive regulators: Erk1-2-active (MAPK3) {active}

Steps (the source gives no order; links and order are inferred where one step's product is used by another):

Step 1. Complex assembly
Inputs: AR [cytoplasm] + T-DHT [plasma membrane]
Outputs: T-DHT/AR {form 1} [plasma membrane]
Where:
  T-DHT = any of DHT, testosterone
  T-DHT/AR {form 1} = complex of AR, T-DHT
References, PMID: 17272394
Next: step 9, step 2

Step 2. Complex assembly
Inputs: PELP1 + T-DHT/AR {form 1} [plasma membrane]
Outputs: T-DHT/AR/PELP1 [plasma membrane]
Where:
  T-DHT/AR/PELP1 = complex of AR, T-DHT, PELP1
References, PMID: 15466214
Next: step 3

Step 3. Complex assembly
Inputs: T-DHT/AR/PELP1 [plasma membrane] + Src
Outputs: T-DHT/AR/PELP1/Src [plasma membrane]
Where:
  T-DHT/AR/PELP1/Src = complex of AR, T-DHT, PELP1, Src {O4'-phospho-L-tyrosine at 419}
References, PMID: 17272394, 11032808, 15466214
Next: step 8, step 4

Step 4.
Inputs: HRAS/GDP {inactive} + GTP
Outputs: GDP + HRAS/GTP {active}
Enzyme or catalyst: T-DHT/AR/PELP1/Src [plasma membrane]
Where:
  HRAS/GDP {inactive} = complex of GDP, HRAS
  HRAS/GTP {active} = complex of HRAS, GTP
References, PMID: 12865341
Next: step 5

Step 5.
Inputs: RAF1
Outputs: RAF1 {active, O-phospho-L-threonine at 268, O-phospho-L-serine at 621}
Takes place in: cytoplasm
Enzyme or catalyst: HRAS/GTP {active}
References, PMID: 11032808
Next: step 6

Step 6.
Inputs: MEK1-2
Outputs: MEK1-2-active (MAP2K1) {active}
Takes place in: cytoplasm
Enzyme or catalyst: RAF1 {active, O-phospho-L-threonine at 268, O-phospho-L-serine at 621}
Where:
  MEK1-2 = any of MEK1 (MAP2K1), MEK2 (MAP2K2)
  MEK1-2-active (MAP2K1) {active} = any of MEK1 (MAP2K1) {O-phospho-L-serine at 218, O-phospho-L-serine at 222}, MEK2 (MAP2K2) {O-phospho-L-serine at 222, O-phospho-L-serine at 226}
References, PMID: 15466214
Next: step 7

Step 7.
Inputs: Erk1-2
Outputs: Erk1-2-active (MAPK3) {active}
Enzyme or catalyst: MEK1-2-active (MAP2K1) {active} [cytoplasm]
Where:
  Erk1-2 = any of Erk1 (MAPK3), Erk2 (MAPK1)
  Erk1-2-active (MAPK3) {active} = any of Erk1 (MAPK3) {active, O-phospho-L-threonine at 201, O4'-phospho-L-tyrosine at 203}, Erk2 (MAPK1) {active, O-phospho-L-threonine at 182, O4'-phospho-L-tyrosine at 184}
References, PMID: 17272394, 15466214
Next: step 14, cell proliferation

Step 8. Complex assembly
Inputs: PI3K {form 2} [cytoplasm] + T-DHT/AR/PELP1/Src [plasma membrane]
Outputs: T-DHT/AR/PELP1/Src/PI3K {active} [plasma membrane]
Where:
  PI3K {form 2} = complex of P110-alpha (PIK3CA), PIK3R1
  T-DHT/AR/PELP1/Src/PI3K {active} = complex of PIK3R1, AR, P110-alpha (PIK3CA), T-DHT, PELP1, Src {O4'-phospho-L-tyrosine at 419}
References, PMID: 12743104
Next: regulation of S phase of mitotic cell cycle

Step 9. Complex assembly
Inputs: Gi family/GDP/Gbeta gamma + GTP
Outputs: GDP + GNB1/GNG2 {active} [cytoplasm] + Gi family/GTP {active, form 1}
Enzyme or catalyst: T-DHT/AR {form 1} [plasma membrane]
Where:
  Gi family/GDP/Gbeta gamma = complex of Gi family, GNG2, GDP, GNB1
  Gi family = any of GNAI2, GNAI3, GNAO2, GNAO1, GNAZ, GNAI1
  GNB1/GNG2 {active} = complex of GNG2, GNB1
  Gi family/GTP {active, form 1} = complex of Gi family, GTP
References, PMID: 16728719, 1883394
Next: step 21, cAMP biosynthetic process

Step 10.
Inputs: PLC
Outputs: PLC {active}
Enzyme or catalyst: T-DHT [plasma membrane]
Where:
  PLC = any of PLC beta, PLC-gamma family
  PLC beta = any of PLC beta 3 (PLCB3), PLC beta 2 (PLCB2), PLC beta 1 (PLCB1)
  PLC-gamma family = any of PLCgamma1 (PLCG1), PLCgamma2 (PLCG2)
  PLC {active} = any of PLC beta, PLC-gamma family
References, PMID: 9435453
Next: step 11

Step 11.
Inputs: PI-4-5-P2 [plasma membrane]
Outputs: IP3 + DAG
Enzyme or catalyst: PLC {active}
References, PMID: 9435453, 8125934
Next: step 12

Step 12. Transport
Inputs: Ca2+
Outputs: Ca2+ [cytoplasm]
Enzyme or catalyst: IP3
References, PMID: 9435453, 8125934

Step 13.
Inputs: Erk1-2
Outputs: Erk1-2-active (MAPK3) {active}
Enzyme or catalyst: Ca2+ [cytoplasm]
References, PMID: 12865341
Next: step 14, cell proliferation

Step 14.
Inputs: CREB1
Outputs: CREB1 {active, O-phospho-L-serine at 133}
Enzyme or catalyst: Erk1-2-active (MAPK3) {active}
References, PMID: 15466214, 15263086
Next: step 15, apoptosis

Step 15. Gene expression
Product: Fos
Positive regulators: CREB1 {active, O-phospho-L-serine at 133}
References, PMID: 15466214

Step 16. Transport with reaction
Inputs: PI3K {form 2} [cytoplasm]
Outputs: PI3K {active, form 1} [plasma membrane]
Enzyme or catalyst: T-DHT [plasma membrane]
Where:
  PI3K {active, form 1} = complex of P110-alpha (PIK3CA), PIK3R1
References, PMID: 12554777
Next: step 17

Step 17.
Inputs: RAC1-CDC42/GDP {inactive} + GTP
Outputs: GDP + RAC1-CDC42/GTP {active}
Enzyme or catalyst: PI3K {active, form 1} [plasma membrane]
Where:
  RAC1-CDC42/GDP {inactive} = complex of RAC1-CDC42, GDP
  RAC1-CDC42 = any of Rac1, CDC42
  RAC1-CDC42/GTP {active} = complex of RAC1-CDC42, GTP
References, PMID: 12554777
Next: actin cytoskeleton reorganization

Step 18. Transport with reaction
Inputs: Akt1 [cytoplasm]
Outputs: Akt1 {active, O-phospho-L-threonine at 308, O-phospho-L-serine at 473} [plasma membrane]
Inhibited by: T-DHT [plasma membrane]
References, PMID: 17303658, 16410299
Next: apoptosis

Step 19. Complex assembly
Inputs: T-DHT [plasma membrane] + SHBG [integral to membrane]
Outputs: SHBG/T-DHT [integral to membrane]
Positive regulators: the process G-protein coupled receptor activity
Where:
  SHBG/T-DHT = complex of SHBG, T-DHT
References, PMID: 10419028, 4551331
Next: cAMP biosynthetic process

Step 20. Complex assembly
Inputs: Gi family/GDP/Gbeta gamma + GTP
Outputs: GDP + GNB1/GNG2 {active} [cytoplasm] + Gi family/GTP {active, form 1}
Enzyme or catalyst: T-DHT [plasma membrane]
References, PMID: 8125934
Next: step 21, cAMP biosynthetic process

Step 21. Transport
Inputs: Ca2+ [extracellular region]
Outputs: Ca2+ [cytoplasm]
Enzyme or catalyst: Gi family/GTP {active, form 1}
Positive regulators: the process voltage-gated calcium channel activity | the process potassium channel inhibitor activity
Inhibited by: Ca2+ [cytoplasm]
References, PMID: 16728719, 15326560, 1883394, 8125934

Step 22.
Inputs: FAK (PTK2)
Outputs: FAK (PTK2) {active, O4'-phospho-L-tyrosine}
Enzyme or catalyst: T-DHT [plasma membrane]
References, PMID: 12554777

Step 23.
Inputs: Erk2 (MAPK1)
Outputs: Erk2 (MAPK1) {active, O-phospho-L-threonine at 185, O4'-phospho-L-tyrosine at 187}
Takes place in: cytoplasm
Inhibited by: T-DHT [plasma membrane]
References, PMID: 16410299

Step 24. Transport
Inputs: GNRH (GNRH1) [cytoplasm]
Outputs: GNRH (GNRH1) [extracellular region]
Enzyme or catalyst: T-DHT [plasma membrane]
References, PMID: 12403848

Participating genes (32): AKT1, AR, CDC42, CREB1, FOS, GNAI1, GNAI2, GNAI3, GNAO1, GNAZ, GNB1, GNG2, GNRH1, HRAS, MAP2K1, MAP2K2, MAPK1, MAPK3, P29777, PELP1, PIK3CA, PIK3R1, PLCB1, PLCB2, PLCB3, PLCG1, PLCG2, PTK2, RAC1, RAF1, SHBG, SRC